MNXR199826: reaction in the MetaNetX namespace

Reaction: SEP-540 (MNXM1559722) + H2O (WATER) = SEP-460 (MNXM1559731) + phosphate (MNXM9)
Mass and charge balanced.
Compounds:
- SEP-540 (MNXM1559722; metacycM:CPD-25573), C17H24N5O13P, charge -2, SMILES O=P([O-])([O-])OC[C@H]1O[C@@H](N2C=NC3=C(N[C@H]4O[C@H]([C@@H](O)CO)[C@@H](O)[C@H](O)[C@@H]4O)N=CN=C32)[C@H](O)[C@@H]1O
- H2O (WATER; mnx:WATER), H2O, charge 0, SMILES [H]O[H]
- SEP-460 (MNXM1559731; metacycM:CPD-25582), C17H25N5O10, charge 0, SMILES OC[C@H](O)[C@H]1O[C@H](NC2=C3N=CN([C@@H]4O[C@H](CO)[C@@H](O)[C@H]4O)C3=NC=N2)[C@@H](O)[C@@H](O)[C@@H]1O
- phosphate (MNXM9; chebi:43474), HO4P, charge -2, SMILES [H]OP(=O)([O-])[O-]
EC numbers: 3.1.3

The same reaction in each source database:
- MetaCyc RXN-23138: SEP-540 + H2O => SEP-460 + phosphate
